4alpha-carboxy-4beta-methyl-5alpha-cholesta-8-en-3beta-ol (cpd25361) in ModelSEED biochemistry

formula C29H47O3, charge -1, mass 444.0; SMILES CC(C)CCC[C@@H](C)[C@H]1CC[C@H]2C3=C(CC[C@]12C)[C@@]1(C)CC[C@H](O)[C@@](C)(C(=O)[O-])[C@@H]1CC3; InChIKey GLCDBDRQLZKKOJ-LJAIZBFVSA-M

Synonyms: (3beta,4alpha,5alpha)-3-hydroxy-4-methylcholest-8-ene-4-carboxylate; 4alpha-carboxy-4beta-methyl-5alpha-cholest-8-en-3beta-ol; 4alpha-carboxy-4beta-methyl-5alpha-cholest-8-en-3beta-ol(1-)

MetaCyc CPD-8613; ChEBI 87047

Formed in:
- O2 + 4alpha-formyl-4beta-methyl-5alpha-cholesta-8-en-3beta-ol + NADH-P-OR-NOP <=> H2O + 4alpha-carboxy-4beta-methyl-5alpha-cholesta-8-en-3beta-ol + NAD-P-OR-NOP (rxn26827, EC 1.14.13.72)
- NADH + O2 + 4alpha-formyl-4beta-methyl-5alpha-cholesta-8-en-3beta-ol => H2O + NAD + 4alpha-carboxy-4beta-methyl-5alpha-cholesta-8-en-3beta-ol (rxn31021, EC 1.14.13.72)
- NADPH + O2 + 4alpha-formyl-4beta-methyl-5alpha-cholesta-8-en-3beta-ol => H2O + NADP + 4alpha-carboxy-4beta-methyl-5alpha-cholesta-8-en-3beta-ol (rxn31022, EC 1.14.13.72)
- 3 O2 + 2 H+ + 4,4-Dimethyl-5alpha-cholesta-8-en-3beta-ol + 3 NADH-P-OR-NOP <=> 4 H2O + 4alpha-carboxy-4beta-methyl-5alpha-cholesta-8-en-3beta-ol + 3 NAD-P-OR-NOP (rxn37754, EC 1.14.13.72)
- 3 NADPH + 3 O2 + 2 H+ + 4,4-Dimethyl-5alpha-cholesta-8-en-3beta-ol => 4 H2O + 3 NADP + 4alpha-carboxy-4beta-methyl-5alpha-cholesta-8-en-3beta-ol (rxn37755, EC 1.14.13.72)
- 3 NADH + 3 O2 + 2 H+ + 4,4-Dimethyl-5alpha-cholesta-8-en-3beta-ol => 4 H2O + 3 NAD + 4alpha-carboxy-4beta-methyl-5alpha-cholesta-8-en-3beta-ol (rxn37756, EC 1.14.13.72)
- 3 O2 + 5 H+ + 4,4-Dimethyl-5alpha-cholesta-8-en-3beta-ol + 6 FERROCYTOCHROME-B5 <=> 4 H2O + 4alpha-carboxy-4beta-methyl-5alpha-cholesta-8-en-3beta-ol + 6 FERRICYTOCHROME-B5 (rxn40517, EC 1.14.18.9)
- O2 + H+ + 4alpha-formyl-4beta-methyl-5alpha-cholesta-8-en-3beta-ol + 2 FERROCYTOCHROME-B5 <=> H2O + 4alpha-carboxy-4beta-methyl-5alpha-cholesta-8-en-3beta-ol + 2 FERRICYTOCHROME-B5 (rxn47955)
- O2 + H+ + 4alpha-formyl-4beta-methyl-5alpha-cholesta-8-en-3beta-ol + 2 Fe(II)-[cytochrome b5] <=> H2O + 4alpha-carboxy-4beta-methyl-5alpha-cholesta-8-en-3beta-ol + 2 Fe(III)-[cytochrome b5] (rxn52355)
- 3 O2 + 5 H+ + 4,4-Dimethyl-5alpha-cholesta-8-en-3beta-ol + 6 Fe(II)-[cytochrome b5] <=> 4 H2O + 4alpha-carboxy-4beta-methyl-5alpha-cholesta-8-en-3beta-ol + 6 Fe(III)-[cytochrome b5] (rxn55327)
Consumed in:
- 4alpha-carboxy-4beta-methyl-5alpha-cholesta-8-en-3beta-ol + NAD-P-OR-NOP <=> CO2 + 4alpha-methyl-5alpha-cholesta-8-en-3-one + NADH-P-OR-NOP (rxn26837, EC 1.1.1.170)
- NADP + 4alpha-carboxy-4beta-methyl-5alpha-cholesta-8-en-3beta-ol <=> NADPH + CO2 + 4alpha-methyl-5alpha-cholesta-8-en-3-one (rxn37479, EC 1.1.1.170)
- NAD + 4alpha-carboxy-4beta-methyl-5alpha-cholesta-8-en-3beta-ol <=> NADH + CO2 + 4alpha-methyl-5alpha-cholesta-8-en-3-one (rxn37480, EC 1.1.1.170)